Immunopathology and Immunopathogenesis of COVID-19, what we know and what we should learn
Immunopathology and Immunopathogenesis of COVID-19, what we know and what we should learn. Mehdi Shahgolzari, et al. Gene Rep. 2021 Dec;25:101417-101417. PMC8570409, F5

Possible mechanisms of SARS-CoV-2-mediated inflammatory responses. a) NOD-like receptor protein 3 (NLRP3) is activated by virus, Ca2+ influx or ROS (induced via viroporins (a1) or TRPV4 (a2)) and binds to the precursor of caspase-1 (procaspase-1) through the adaptor protein ASC in the cell to form a multiprotein complex, thereby activating caspase-1. b) Entry of danger-associated molecular pattern (self- DNA) into the cytoplasm from the nucleus of mitochondria or dead cells activates the cGAS–STING pathway. c) Binding of viral PAMPs/DAMPs to the TLRs and activation of transcription factors for inducing proinflammatory factors. d) Viral structural proteins or binding of virus-Ab complex to FcR can also activate proinflammatory responses via MAPK signaling. e) Binding of the spike protein to ACE2 induces ADAM 17 activity, thereby reducing the number of ACE2 expressed on the cell surface.

Possible Homo sapiens genes, matched automatically to the figure's text: NLRP3, TRPV4, CGAS, ACE2, ADAM17, ACE
